MNXR201686: reaction in the MetaNetX namespace

Reaction: glutarate [side 1] + taurocholate [side 2] = glutarate [side 2] + taurocholate [side 1]
Mass and charge balanced. Transport between compartments.
Compounds:
- glutarate (MNXM1021; chebi:30921), C5H6O4, charge -2, SMILES O=C([O-])CCCC(=O)[O-]
- taurocholate (MNXM1104296; chebi:36257), C26H44NO7S, charge -1, SMILES C[C@H](CCC(=O)NCCS(=O)(=O)[O-])[C@H]1CC[C@H]2[C@@H]3[C@H](O)C[C@@H]4C[C@H](O)CC[C@]4(C)[C@H]3C[C@H](O)[C@]12C

The same reaction in each source database:
- Rhea 72159: taurocholate(out) + glutarate(in) = taurocholate(in) + glutarate(out)
